EC 3.1.1.37: steroid-lactonase

Reaction catalysed:
- testololactone + H2O = testolate + H(+)
Class: Hydrolases (EC 3.-.-.-) > Acting on ester bonds (EC 3.1.-.-) > Carboxylic ester hydrolases (EC 3.1.1.-)
Rhea reactions: testololactone + H2O = testolate + H(+) (RHEA:13721)
